Kinase: MAPK12 (mitogen-activated protein kinase 12)
Organism: Homo sapiens
Source: PhosphoSitePlus kinase-substrate dataset
Notation: residue and position, then seven residues on each side, with modifiable residues in lower case

Substrates (21):
- CCND3 (cyclin D3): T283 QGPsQtstPtDVtAI (in vitro)
- STAT2 (signal transducer and activator of transcription 2): Y690 NLQERRKyLKHRLIV (in vivo)
- HTRA2 (HtrA serine peptidase 2): S142 VPSPPPAsPRSQYNF in Peptidase_M50 (in vitro)
- SNTA1 (syntrophin alpha 1): S193 GWDsPPAsPLQRQPs (in vivo and in vitro, rat kinase); S201 PLQRQPssPGPtPRN (in vivo and in vitro, rat kinase)
- MAPT (microtubule associated protein tau): S396 GAEIVyKsPVVsGDt (in vitro); S404 PVVsGDtsPRHLsNV (in vitro)
- NUP62 (nucleoporin 62): T269 GAASGTStTTsTAAT (in vivo and in vitro); S272 SGTStTTsTAATATA (in vivo and in vitro)
- NLRP1 (NLR family pyrin domain containing 1): S107 PSEPHLGsPSQPTST (in vivo)
- CTNNB1 (catenin beta 1): S605 LFVQLLYsPIENIQR in Arm (in vivo and in vitro)
- HSP90AA1 (heat shock protein 90 alpha family class A member 1): S595 VsNRLVTsPCCIVts in HSP90 (in vivo and in vitro)
- DLG1 (discs large MAGUK scaffold protein 1): S443 FLGQtPAsPARysPV in PDZ_assoc (in vivo); T209 VNTDSLEtPTYVNGT in MAGUK_N_PEST (in vivo); S158 FVsHsHIsPIKPTEA in MAGUK_N_PEST (in vivo); S122 tPPQEHIsPQItNEV in MAGUK_N_PEST (in vitro, rat kinase); T209 VNTDSLEtPTYVNGT in MAGUK_N_PEST (in vitro, rat kinase); S158 FVsHsHIsPIKPTEA in MAGUK_N_PEST (in vitro, rat kinase)
- MYOD1 (myogenic differentiation 1): S201 SGDSDAssPRsNCsD in Myf5 (in vitro); S200 YSGDSDAssPRsNCs in Myf5 (in vitro); S201 SGDSDAssPRsNCsD in Myf5 (in vivo, mouse kinase); S200 YSGDSDAssPRsNCs in Myf5 (in vivo, mouse kinase)
- GYS1 (glycogen synthase 1): S723 sssLStPsEPLsPts (in vivo); S727 StPsEPLsPtssLGE (in vivo); T278 kRkPDIVtPNGLNVk in Glycogen_syn (in vivo); T84 VELLEAPtPALkRTL in Glycogen_syn (in vitro, mouse kinase); S723 sssLStPsEPLsPts (in vitro, mouse kinase); S727 StPsEPLsPtssLGE (in vitro, mouse kinase); T721 AtsssLStPsEPLsP (in vitro, mouse kinase); T278 kRkPDIVtPNGLNVk in Glycogen_syn (in vitro, mouse kinase)
- MAPK12 (mitogen-activated protein kinase 12): S3 _____MSsPPPARSG (in vitro)
- PTPN3 (protein tyrosine phosphatase non-receptor type 3): S459 QKSsSSVsPSSNAPG (in vivo and in vitro)
- MEF2D (myocyte enhancer factor 2D): S444 SIkSEPVsPsRERsP (in vivo)
- TP53 (tumor protein p53): S33 LPENNVLsPLPsQAM (in vivo and in vitro)
- SREBF1 (sterol regulatory element binding transcription factor 1): S63 AGGtDPAsPDTSSPG (in vitro); T426 TEVEDTLtPPPsDAG (in vitro)
- HSF1 (heat shock transcription factor 1): S307 EPPsPPQsPRVEEAs in Vert_HS_TF (in vitro); S303 RVkEEPPsPPQsPRV in Vert_HS_TF (in vitro); S326 ssVDtLLsPTALIDs in Vert_HS_TF (in vivo and in vitro)
- SQSTM1 (sequestosome 1): T269 GGkRsRLtPVsPEss (in vivo); S272 RsRLtPVsPEssstE (in vivo)
- ATF2 (activating transcription factor 2): T71 IVADQtPtPtRFLkN (in vitro)
- KAT5 (lysine acetyltransferase 5): T106 VEVVsPAtPVPSETA (in vitro); T158 VEVVsPAtPVPSETA (in vitro)
